Regulon: LFY regulon (part 5 of 7)
Species: Arabidopsis thaliana
Database: PlantRegMap
Regulator gene: AT5G61850, floral meristem identity control protein LEAFY (LFY)

- ARR9 (AT3G57040), response regulator 9: ChIP-seq (seedling)
- BOP1 (AT3G57130), Ankyrin repeat family protein / BTB/POZ domain-containing protein: ChIP-seq (seedling)
- AT3G57210, uncharacterized protein: ChIP-seq (seedling)
- ACA11 (AT3G57330), autoinhibited Ca2+-ATPase 11: ChIP-seq (seedling)
- AT3G57340, DnaJ heat shock amino-terminal domain protein (DUF1977): ChIP-seq (seedling)
- AT3G57350, Nucleoporin interacting component (Nup93/Nic96-like) family protein: ChIP-seq (seedling)
- AT3G57360, tRNA-splicing endonuclease subunit: ChIP-seq (seedling)
- AT3G57370, Cyclin family protein: ChIP-seq (seedling)
- OTP84 (AT3G57430), Tetratricopeptide repeat (TPR)-like superfamily protein: ChIP-seq (seedling)
- AT3G57440, uncharacterized protein: ChIP-seq (seedling)
- AT3G57770, Protein kinase superfamily protein: ChIP-seq (seedling)
- AT3G57780, nucleolar-like protein: ChIP-seq (seedling)
- AT3G57785, ESSS subunit of NADH:ubiquinone oxidoreductase (complex I) protein: ChIP-seq (seedling)
- AT3G57810, Cysteine proteinases superfamily protein: ChIP-seq (seedling)
- UVI4-LIKE (AT3G57860), UV-B-insensitive 4-like protein: ChIP-seq (seedling)
- SCE1 (AT3G57870), sumo conjugation enzyme 1: ChIP-seq (seedling)
- AT3G57880, Calcium-dependent lipid-binding (CaLB domain) plant phosphoribosyltransferase family protein: ChIP-seq (seedling)
- AT3G57950, cotton fiber protein: ChIP-seq (seedling)
- AT3G57980, DNA-binding bromodomain-containing protein: ChIP-seq (seedling)
- AT3G58020, Chaperone DnaJ-domain superfamily protein: ChIP-seq (seedling)
- SINAT2 (AT3G58040), uncharacterized protein: ChIP-seq (seedling)
- PDCB5 (AT3G58100), plasmodesmata callose-binding protein 5: ChIP-seq (seedling)
- AT3G58110, uncharacterized protein: ChIP-seq (seedling)
- AT3G58130, N-acetylglucosaminylphosphatidylinositol de-N-acetylase family protein: ChIP-seq (seedling)
- AT3G58150, Optic atrophy 3 protein (OPA3): ChIP-seq (seedling)
- AT3G58180, ARM repeat superfamily protein: ChIP-seq (seedling)
- AT3G58193, ncRNA: ChIP-seq (seedling)
- AT3G58200, TRAF-like family protein: ChIP-seq (seedling)
- AT3G58310, cysteine-rich repeat secretory protein, putative (DUF26): ChIP-seq (seedling)
- AT3G58610, ketol-acid reductoisomerase: ChIP-seq (seedling)
- AT3G58676: ChIP-seq (seedling)
- MBF1B (AT3G58680), multiprotein bridging factor 1B: ChIP-seq (seedling)
- AT3G58700, Ribosomal L5P family protein: ChIP-seq (seedling)
- GAUT15 (AT3G58790), galacturonosyltransferase 15: ChIP-seq (seedling)
- AT3G58820, F-box/RNI-like superfamily protein: ChIP-seq (seedling)
- PMD1 (AT3G58840), Tropomyosin-like protein: ChIP-seq (seedling)
- PAO3 (AT3G59050), polyamine oxidase 3: ChIP-seq (seedling)
- AT3G59052: ChIP-seq (seedling)
- PIL6 (AT3G59060), phytochrome interacting factor 3-like 6: ChIP-seq (seedling)
- AT3G59160, F-box/RNI-like superfamily protein: ChIP-seq (seedling)
- AT3G59210, F-box/RNI-like superfamily protein: ChIP-seq (seedling)
- AT3G59330, solute carrier family 35 protein (DUF914): ChIP-seq (seedling)
- FTA (AT3G59380), farnesyltransferase A: ChIP-seq (seedling)
- AT3G59450, Calcium-binding EF-hand family protein: ChIP-seq (seedling)
- AT3G59470, Far-red impaired responsive (FAR1) family protein: ChIP-seq (seedling)
- AT3G59540, Ribosomal L38e protein family: ChIP-seq (seedling)
- AT3G59570, Ypt/Rab-GAP domain of gyp1p superfamily protein: ChIP-seq (seedling)
- AT3G59580, Plant regulator RWP-RK family protein: ChIP-seq (seedling)
- AT3G59590, jacalin lectin family protein: ChIP-seq (seedling)
- AT3G59630, diphthamide synthesis DPH2 family protein: ChIP-seq (seedling)
- AT3G59640, glycine-rich protein: ChIP-seq (seedling)
- AT3G59660, C2 domain-containing protein / GRAM domain-containing protein: ChIP-seq (seedling)
- AT3G59765, ncRNA: ChIP-seq (seedling)
- SAC9 (AT3G59770), sacI homology domain-containing protein / WW domain-containing protein: ChIP-seq (seedling)
- AT3G59780, Rhodanese/Cell cycle control phosphatase superfamily protein: ChIP-seq (seedling)
- LSM6A (AT3G59810), Small nuclear ribonucleoprotein family protein: ChIP-seq (seedling)
- AT3G59840, allyl alcohol dehydrogenase-like protein: ChIP-seq (seedling)
- AT3G59950, Peptidase family C54 protein: ChIP-seq (seedling)
- ASHH4 (AT3G59960), histone-lysine N-methyltransferase ASHH4: ChIP-seq (seedling)
- AT3G59980, Nucleic acid-binding, OB-fold-like protein: ChIP-seq (seedling)
- AT3G60110, DNA-binding bromodomain-containing protein: ChIP-seq (seedling)
- DL1E (AT3G60190), DYNAMIN-like 1E: ChIP-seq (seedling)
- AT3G60238, ncRNA: ChIP-seq (seedling)
- AT3G60380, cotton fiber protein: ChIP-seq (seedling)
- DUO1 (AT3G60460), myb-like HTH transcriptional regulator family protein: ChIP-seq (seedling)
- AT3G60490, Integrase-type DNA-binding superfamily protein: ChIP-seq (seedling)
- AT3G60520, zinc ion-binding protein: ChIP-seq (seedling)
- AT3G60580, C2H2-like zinc finger protein: ChIP-seq (seedling)
- CDS5 (AT3G60620), cytidinediphosphate diacylglycerol synthase 5: ChIP-seq (seedling)
- AT3G60690, SAUR-like auxin-responsive protein family: ChIP-seq (seedling)
- AT3G60805, tRNA-Lys: ChIP-seq (seedling)
- AT3G60897: ChIP-seq (seedling)
- NTMC2T4 (AT3G61050), Calcium-dependent lipid-binding (CaLB domain) family protein: ChIP-seq (seedling)
- AT3G61100, Putative endonuclease or glycosyl hydrolase: ChIP-seq (seedling)
- HDG1 (AT3G61150), homeodomain GLABROUS 1: ChIP-seq (seedling)
- AT3G61198, ncRNA: ChIP-seq (seedling)
- AT3G61320, Bestrophin-like protein: ChIP-seq (seedling)
- AT3G61360, Tetratricopeptide repeat (TPR)-like superfamily protein: ChIP-seq (seedling)
- PIP1A (AT3G61430), plasma membrane intrinsic protein 1A: ChIP-seq (seedling)
- BRH1 (AT3G61460), brassinosteroid-responsive RING-H2: ChIP-seq (seedling)
- AT3G61680, alpha/beta-Hydrolases superfamily protein: ChIP-seq (seedling)
- AT3G61700, helicase with zinc finger protein: ChIP-seq (seedling)
- SDG14 (AT3G61740), SET domain protein 14: ChIP-seq (seedling)
- AT3G61770, Acid phosphatase/vanadium-dependent haloperoxidase-related protein: ChIP-seq (seedling)
- AT3G61820, Eukaryotic aspartyl protease family protein: ChIP-seq (seedling)
- AT3G61950, basic helix-loop-helix (bHLH) DNA-binding superfamily protein: ChIP-seq (seedling)
- ROC4 (AT3G62030), rotamase CYP 4: ChIP-seq (seedling)
- AT3G62080, SNF7 family protein: ChIP-seq (seedling)
- AT3G62240, RING/U-box superfamily protein: ChIP-seq (seedling)
- UBQ5 (AT3G62250), ubiquitin 5: ChIP-seq (seedling)
- SAF1 (AT3G62440), F-box/RNI-like superfamily protein: ChIP-seq (seedling)
- AT3G62450, DNA mismatch repair protein: ChIP-seq (seedling)
- AT3G62580, Late embryogenesis abundant protein (LEA) family protein: ChIP-seq (seedling)
- AT3G62650, uncharacterized protein: ChIP-seq (seedling)
- AT3G62735, tRNA-Gly: ChIP-seq (seedling)
- DRB4 (AT3G62800), double-stranded-RNA-binding protein 4: ChIP-seq (seedling)
- TIR1 (AT3G62980), F-box/RNI-like superfamily protein: ChIP-seq (seedling)
- CYCP1;1 (AT3G63120), cyclin p1;1: ChIP-seq (seedling)
- RANGAP1 (AT3G63130), RAN GTPase activating protein 1: ChIP-seq (seedling)
- AT3G63210, mediator of aba-regulated dormancy protein (DUF581): ChIP-seq (seedling)
- ATMRK1 (AT3G63260), Protein kinase superfamily protein: ChIP-seq (seedling)
- AT3G63290, 2-oxoglutarate (2OG) and Fe(II)-dependent oxygenase superfamily protein: ChIP-seq (seedling)
- AT3G63340, kinase superfamily protein: ChIP-seq (seedling)
- AT3G63400, Cyclophilin-like peptidyl-prolyl cis-trans isomerase family protein: ChIP-seq (seedling)
- GG1 (AT3G63420), Ggamma-subunit 1: ChIP-seq (seedling)
- AT3G63480, ATP binding microtubule motor family protein: ChIP-seq (seedling)
- EMB3126 (AT3G63490), Ribosomal protein L1p/L10e family: ChIP-seq (seedling)
- TTA2 (AT3G63500), fibronectin type III domain protein (DUF1423): ChIP-seq (seedling)
- AT3G63510, FMN-linked oxidoreductases superfamily protein: ChIP-seq (seedling)
- MEE44 (AT4G00060), Nucleotidyltransferase family protein: ChIP-seq (seedling)
- LBD31 (AT4G00210), LOB domain-containing protein 31: ChIP-seq (seedling)
- MEE50 (AT4G00231), ARM repeat superfamily protein: ChIP-seq (seedling)
- AT4G00520, Acyl-CoA thioesterase family protein: ChIP-seq (seedling)
- DGD2 (AT4G00550), digalactosyl diacylglycerol deficient 2: ChIP-seq (seedling)
- NAD-ME2 (AT4G00570), NAD-dependent malic enzyme 2: ChIP-seq (seedling)
- AT4G00585, uncharacterized protein: ChIP-seq (seedling)
- ADF8 (AT4G00680), actin depolymerizing factor 8: ChIP-seq (seedling)
- ULP1B (AT4G00690), UB-like protease 1B: ChIP-seq (seedling)
- AT4G00700, C2 calcium/lipid-binding plant phosphoribosyltransferase family protein: ChIP-seq (seedling)
- AT4G00810, 60S acidic ribosomal protein family: ChIP-seq (seedling)
- ECA2 (AT4G00900), ER-type Ca2+-ATPase 2: ChIP-seq (seedling)
- AT4G00905, NC domain-containing protein-like protein: ChIP-seq (seedling)
- AT4G00920, COP1-interacting protein-like protein: ChIP-seq (seedling)
- PYL7 (AT4G01026), PYR1-like 7: ChIP-seq (seedling)
- WTF1 (AT4G01037), Ubiquitin carboxyl-terminal hydrolase family protein: ChIP-seq (seedling)
- AT4G01090, hypothetical protein (DUF3133): ChIP-seq (seedling)
- AT4G01280, Homeodomain-like superfamily protein: ChIP-seq (seedling)
- AT4G01310, Ribosomal L5P family protein: ChIP-seq (seedling)
- ATSTE24 (AT4G01320), Peptidase family M48 family protein: ChIP-seq (seedling)
- AT4G01330, Protein kinase superfamily protein: ChIP-seq (seedling)
- BPS3 (AT4G01360), BPS1-like protein: ChIP-seq (seedling)
- PPa5 (AT4G01480), pyrophosphorylase 5: ChIP-seq (seedling)
- MEE49 (AT4G01560), Ribosomal RNA processing Brix domain protein: ChIP-seq (seedling)
- AT4G01670, uncharacterized protein: ChIP-seq (seedling)
- AT4G01730, DHHC-type zinc finger family protein: ChIP-seq (seedling)
- AT4G01810, Sec23/Sec24 protein transport family protein: ChIP-seq (seedling)
- AT4G01883, Polyketide cyclase / dehydrase and lipid transport protein: ChIP-seq (seedling)
- AT4G01925, Cysteine/Histidine-rich C1 domain family protein: ChIP-seq (seedling)
- AT4G02010, Protein kinase superfamily protein: ChIP-seq (seedling)
- STP7 (AT4G02050), sugar transporter protein 7: ChIP-seq (seedling)
- AT4G02100, Heat shock protein DnaJ with tetratricopeptide repeat-containing protein: ChIP-seq (seedling)
- SYP42 (AT4G02195), syntaxin of plants 42: ChIP-seq (seedling)
- AT4G02200, Drought-responsive family protein: ChIP-seq (seedling)
- SUS3 (AT4G02280), sucrose synthase 3: ChIP-seq (seedling)
- AT4G02320, Plant invertase/pectin methylesterase inhibitor superfamily: ChIP-seq (seedling)
- AT4G02425, LYR motif protein: ChIP-seq (seedling)
- SR34b (AT4G02430), RNA-binding (RRM/RBD/RNP motifs) family protein: ChIP-seq (seedling)
- AT4G02485, 2-oxoglutarate (2OG) and Fe(II)-dependent oxygenase superfamily protein: ChIP-seq (seedling)
- TOC159 (AT4G02510), translocon at the outer envelope membrane of chloroplasts 159: ChIP-seq (seedling)
- LD (AT4G02560), Homeodomain-like superfamily protein: ChIP-seq (seedling)
- AT4G02655, uncharacterized protein: ChIP-seq (seedling)
- AT4G02720, Ras-induced vulval development antagonist protein: ChIP-seq (seedling)
- AT4G02725, spindle pole body-associated protein: ChIP-seq (seedling)
- WDR5b (AT4G02730), Transducin/WD40 repeat-like superfamily protein: ChIP-seq (seedling)
- PSAD-1 (AT4G02770), photosystem I subunit D-1: ChIP-seq (seedling)
- AT4G02800, GRIP/coiled-coil protein: ChIP-seq (seedling)
- AT4G02880, ELKS/Rab6-interacting/CAST family protein: ChIP-seq (seedling)
- UBQ14 (AT4G02890), Ubiquitin family protein: ChIP-seq (seedling)
- AT4G02900, ERD (early-responsive to dehydration stress) family protein: ChIP-seq (seedling)
- AT4G02940, oxidoreductase, 2OG-Fe(II) oxygenase family protein: ChIP-seq (seedling)
- AT4G03165, uncharacterized protein: ChIP-seq (seedling)
- AT4G03175, Protein kinase superfamily protein: ChIP-seq (seedling)
- AT4G03180, rRNA-processing protein: ChIP-seq (seedling)
- AT4G03260, Outer arm dynein light chain 1 protein: ChIP-seq (seedling)
- AT4G03295, ncRNA: ChIP-seq (seedling)
- AT4G03298, uncharacterized protein: ChIP-seq (seedling)
- SRF3 (AT4G03390), STRUBBELIG-receptor family 3: ChIP-seq (seedling)
- AT4G03420, hypothetical protein (DUF789): ChIP-seq (seedling)
- EMB2770 (AT4G03430), pre-mRNA splicing factor-like protein: ChIP-seq (seedling)
- AT4G03635, F-box/LRR protein: ChIP-seq (seedling)
- AT4G03830, hypothetical protein (Protein of unknown function, DUF601): ChIP-seq (seedling)
- AT4G04200, Microsomal signal peptidase 25 kDa subunit (SPC25): ChIP-seq (seedling)
- AT4G04340, ERD (early-responsive to dehydration stress) family protein: ChIP-seq (seedling)
- ATG8B (AT4G04620), Ubiquitin-like superfamily protein: ChIP-seq (seedling)
- AT4G04790, Tetratricopeptide repeat (TPR)-like superfamily protein: ChIP-seq (seedling)
- NSF (AT4G04910), AAA-type ATPase family protein: ChIP-seq (seedling)
- GSL1 (AT4G04970), glucan synthase-like 1: ChIP-seq (seedling)
- AT4G05091, uncharacterized protein: ChIP-seq (seedling)
- AT4G05265: ChIP-seq (seedling)
- UBQ10 (AT4G05320), polyubiquitin 10: ChIP-seq (seedling)
- AT4G05350, RING/U-box superfamily protein: ChIP-seq (seedling)
- YAO (AT4G05410), Transducin/WD40 repeat-like superfamily protein: ChIP-seq (seedling)
- PCN (AT4G07410), Transducin family protein / WD-40 repeat family protein: ChIP-seq (seedling)
- AT4G08250, GRAS family transcription factor: ChIP-seq (seedling)
- AT4G08455, BTB/POZ domain-containing protein: ChIP-seq (seedling)
- EXO (AT4G08950), Phosphate-responsive 1 family protein: ChIP-seq (seedling)
- AT4G08960, phosphotyrosyl phosphatase activator (PTPA) family protein: ChIP-seq (seedling)
- FBW2 (AT4G08980), F-BOX WITH WD-40 2: ChIP-seq (seedling)
- ISA3 (AT4G09020), isoamylase 3: ChIP-seq (seedling)
- AT4G09060, uncharacterized protein: ChIP-seq (seedling)
- FBH2 (AT4G09180), basic helix-loop-helix (bHLH) DNA-binding superfamily protein: ChIP-seq (seedling)
- NdhT (AT4G09350), Chaperone DnaJ-domain superfamily protein: ChIP-seq (seedling)
- AT4G09432, ncRNA: ChIP-seq (seedling)
- CINV2 (AT4G09510), cytosolic invertase 2: ChIP-seq (seedling)
- AT4G09587: ChIP-seq (seedling)
- AT4G09630, transmembrane protein (DUF616): ChIP-seq (seedling)
- AT4G10000, Thioredoxin family protein: ChIP-seq (seedling)
- AT4G10140, uncharacterized protein: ChIP-seq (seedling)
- ATHSP22.0 (AT4G10250), HSP20-like chaperones superfamily protein: ChIP-seq (seedling)
- AT4G10480, Nascent polypeptide-associated complex (NAC), alpha subunit family protein: ChIP-seq (seedling)
- AT4G10740, F-box and associated interaction domains-containing protein: ChIP-seq (seedling)
- AT4G10750, Phosphoenolpyruvate carboxylase family protein: ChIP-seq (seedling)
- AT4G10790, UBX domain-containing protein: ChIP-seq (seedling)
- AT4G10800, BTB/POZ domain protein: ChIP-seq (seedling)
- AT4G10925, Nuclear transport factor 2 (NTF2) family protein: ChIP-seq (seedling)
- NDPK3 (AT4G11010), nucleoside diphosphate kinase 3: ChIP-seq (seedling)
- RDR2 (AT4G11130), RNA-dependent RNA polymerase 2: ChIP-seq (seedling)
- AT4G11160, Translation initiation factor 2, small GTP-binding protein: ChIP-seq (seedling)
- AT4G11175, Nucleic acid-binding, OB-fold-like protein: ChIP-seq (seedling)
- ACS6 (AT4G11280), 1-aminocyclopropane-1-carboxylic acid (acc) synthase 6: ChIP-seq (seedling)
- AT4G11450, bromo-adjacent domain protein, putative (DUF3527): ChIP-seq (seedling)
- GPX6 (AT4G11600), glutathione peroxidase 6: ChIP-seq (seedling)
- AT4G11630, Ribosomal protein L19 family protein: ChIP-seq (seedling)
- AT4G11655, Uncharacterized protein family (UPF0497): ChIP-seq (seedling)
- AT-HSFB2B (AT4G11660), winged-helix DNA-binding transcription factor family protein: ChIP-seq (seedling)
- AT4G11985, tRNA-Val: ChIP-seq (seedling)
- AT4G12540, uncharacterized protein: ChIP-seq (seedling)
- RAP74 (AT4G12610), transcription initiation factor IIF subunit alpha RAP74: ChIP-seq (seedling)
- AT4G12840, GTPase Der (DUF707): ChIP-seq (seedling)
- AT4G12850, Far-red impaired responsive (FAR1) family protein: ChIP-seq (seedling)
- ENODL19 (AT4G12880), early nodulin-like protein 19: ChIP-seq (seedling)
- AT4G13030, P-loop containing nucleoside triphosphate hydrolases superfamily protein: ChIP-seq (seedling)
- AT4G13110, BSD domain-containing protein: ChIP-seq (seedling)
- CLE44 (AT4G13195), CLAVATA3/ESR-RELATED 44: ChIP-seq (seedling)
- HAK5 (AT4G13420), high affinity K+ transporter 5: ChIP-seq (seedling)
- AT4G13500, uncharacterized protein: ChIP-seq (seedling)
- AMT1;1 (AT4G13510), ammonium transporter 1;1: ChIP-seq (seedling)
- AT4G13550, putative triglyceride lipase: ChIP-seq (seedling)
- NOV (AT4G13750), Histidine kinase-, DNA gyrase B-, and HSP90-like ATPase family protein: ChIP-seq (seedling)
- RALFL31 (AT4G13950), ralf-like 31: ChIP-seq (seedling)
- AT4G14000, Putative methyltransferase family protein: ChIP-seq (seedling)
- AT4G14120, uncharacterized protein: ChIP-seq (seedling)
- AT4G14190, Pentatricopeptide repeat (PPR) superfamily protein: ChIP-seq (seedling)
- RHF1A (AT4G14220), RING-H2 group F1A: ChIP-seq (seedling)
- AT4G14300, RNA-binding (RRM/RBD/RNP motifs) family protein: ChIP-seq (seedling)
- AT4G14305, Peroxisomal membrane 22 kDa (Mpv17/PMP22) family protein: ChIP-seq (seedling)
- AT4G14320, Zinc-binding ribosomal protein family protein: ChIP-seq (seedling)
- AT4G14330, P-loop containing nucleoside triphosphate hydrolases superfamily protein: ChIP-seq (seedling)
- AT4G14342, Splicing factor 3B subunit 5/RDS3 complex subunit 10: ChIP-seq (seedling)
- AT4G14345, tRNA-His: ChIP-seq (seedling)
- AT4G14390, Ankyrin repeat family protein: ChIP-seq (seedling)
- ACD6 (AT4G14400), ankyrin repeat family protein: ChIP-seq (seedling)
- AT4G14500, Polyketide cyclase/dehydrase and lipid transport superfamily protein: ChIP-seq (seedling)
- AT4G14530, agamous-like MADS-box protein: ChIP-seq (seedling)
- AT4G14615, sporulation-specific protein: ChIP-seq (seedling)
- AT4G14695, Uncharacterized protein family (UPF0041): ChIP-seq (seedling)
- ORC1A (AT4G14700), origin recognition complex 1: ChIP-seq (seedling)
- ATSUV3 (AT4G14790), ATP-dependent RNA helicase: ChIP-seq (seedling)
- KMS1 (AT4G14950), SNARE associated Golgi protein family: ChIP-seq (seedling)
- AT4G14970, fanconi anemia group D2 protein: ChIP-seq (seedling)
- AT4G15010, Mitochondrial substrate carrier family protein: ChIP-seq (seedling)
- AT4G15165, N-terminal nucleophile aminohydrolases (Ntn hydrolases) superfamily protein: ChIP-seq (seedling)
- FH3 (AT4G15200), formin 3: ChIP-seq (seedling)
- BAM5 (AT4G15210), beta-amylase 5: ChIP-seq (seedling)
- BBX30 (AT4G15248), B-box type zinc finger family protein: ChIP-seq (seedling)
- AT4G15470, Bax inhibitor-1 family protein: ChIP-seq (seedling)
- AT4G15475, F-box/RNI-like superfamily protein: ChIP-seq (seedling)
- AT4G15520, tRNA/rRNA methyltransferase (SpoU) family protein: ChIP-seq (seedling)
- AT4G15545, PH-response transcription factor: ChIP-seq (seedling)
- MAA3 (AT4G15570), P-loop containing nucleoside triphosphate hydrolases superfamily protein: ChIP-seq (seedling)
- AT4G15620, Uncharacterized protein family (UPF0497): ChIP-seq (seedling)
- AT4G15955, alpha/beta-Hydrolases superfamily protein: ChIP-seq (seedling)
- AT4G16040, uncharacterized protein: ChIP-seq (seedling)
- ATOEP16-2 (AT4G16160), Mitochondrial import inner membrane translocase subunit Tim17/Tim22/Tim23 family protein: ChIP-seq (seedling)
- AT4G16162, Leucine-rich repeat (LRR) family protein: ChIP-seq (seedling)
- AT4G16195, Plant self-incompatibility protein S1 family: ChIP-seq (seedling)
- AT4G16450, NADH-ubiquinone oxidoreductase: ChIP-seq (seedling)
- AT4G16475, tRNA-Leu: ChIP-seq (seedling)
- AT4G16490, ARM repeat superfamily protein: ChIP-seq (seedling)
- AT4G16510, YbaK/aminoacyl-tRNA synthetase-associated domain-containing protein: ChIP-seq (seedling)
- ATG8F (AT4G16520), Ubiquitin-like superfamily protein: ChIP-seq (seedling)
- AT4G16550, HSP20-like chaperone: ChIP-seq (seedling)
- AT4G16580, Protein phosphatase 2C family protein: ChIP-seq (seedling)
- PSD1 (AT4G16700), phosphatidylserine decarboxylase 1: ChIP-seq (seedling)
- AT4G16710, glycosyltransferase family protein 28: ChIP-seq (seedling)
- AT4G16720, Ribosomal protein L23/L15e family protein: ChIP-seq (seedling)
- AT4G16900, Disease resistance protein (TIR-NBS-LRR class) family: ChIP-seq (seedling)
- AT4G16915, uncharacterized protein: ChIP-seq (seedling)
- AT4G16970, Protein kinase superfamily protein: ChIP-seq (seedling)
- RLM3 (AT4G16990), disease resistance protein (TIR-NBS class): ChIP-seq (seedling)
- AT4G17010, transcription factor IIIB: ChIP-seq (seedling)
- FIP2 (AT4G17060), FRIGIDA interacting protein 2: ChIP-seq (seedling)
- AT4G17098, ncRNA: ChIP-seq (seedling)
- AT4G17100, poly(U)-specific endoribonuclease-B protein: ChIP-seq (seedling)
- RABB1C (AT4G17170), RAB GTPase homolog B1C: ChIP-seq (seedling)
- AT4G17200, F-box and associated interaction domains-containing protein: ChIP-seq (seedling)
- AT4G17245, RING/U-box superfamily protein: ChIP-seq (seedling)
- AT4G17310, uncharacterized protein: ChIP-seq (seedling)
- G2484-1 (AT4G17330), G2484-1 protein: ChIP-seq (seedling)
- TIP2;2 (AT4G17340), tonoplast intrinsic protein 2;2: ChIP-seq (seedling)
- MSH4 (AT4G17380), MUTS-like protein 4: ChIP-seq (seedling)
- AT4G17390, Ribosomal protein L23/L15e family protein: ChIP-seq (seedling)
- AT4G17410, DWNN domain, a CCHC-type zinc finger: ChIP-seq (seedling)
- AT4G17470, alpha/beta-Hydrolases superfamily protein: ChIP-seq (seedling)
- AT4G17610, tRNA/rRNA methyltransferase (SpoU) family protein: ChIP-seq (seedling)
- CKB2 (AT4G17640), casein kinase II beta chain 2: ChIP-seq (seedling)
- AT4G17650, Polyketide cyclase / dehydrase and lipid transport protein: ChIP-seq (seedling)
- AT4G17680, SBP (S-ribonuclease binding protein) family protein: ChIP-seq (seedling)
- HSF1 (AT4G17750), heat shock factor 1: ChIP-seq (seedling)
- PYR1 (AT4G17870), Polyketide cyclase/dehydrase and lipid transport superfamily protein: ChIP-seq (seedling)
- AT4G17940, Tetratricopeptide repeat (TPR)-like superfamily protein: ChIP-seq (seedling)
- IP5PII (AT4G18010), myo-inositol polyphosphate 5-phosphatase 2: ChIP-seq (seedling)
- SSP4b (AT4G18140), SCP1-like small phosphatase 4b: ChIP-seq (seedling)
- AT4G18180, Pectin lyase-like superfamily protein: ChIP-seq (seedling)
- KAT2 (AT4G18290), potassium channel KAT1-like protein: ChIP-seq (seedling)
- CHLI1 (AT4G18480), P-loop containing nucleoside triphosphate hydrolases superfamily protein: ChIP-seq (seedling)
- MRH1 (AT4G18640), Leucine-rich repeat protein kinase family protein: ChIP-seq (seedling)
- RPL16B (AT4G18730), ribosomal protein L16B: ChIP-seq (seedling)
- AT4G18810, NAD(P)-binding Rossmann-fold superfamily protein: ChIP-seq (seedling)
- OFP5 (AT4G18830), ovate family protein 5: ChIP-seq (seedling)
- AT4G18930, RNA ligase/cyclic nucleotide phosphodiesterase family protein: ChIP-seq (seedling)
- AT4G18950, Integrin-linked protein kinase family: ChIP-seq (seedling)
- AT4G19070, Putative membrane lipoprotein: ChIP-seq (seedling)
- AT4G19090, transmembrane protein, putative (DUF594): ChIP-seq (seedling)
- AT4G19095, uncharacterized protein: ChIP-seq (seedling)
- AT4G19180, GDA1/CD39 nucleoside phosphatase family protein: ChIP-seq (seedling)
- ABCE2 (AT4G19210), RNAse l inhibitor protein 2: ChIP-seq (seedling)
- AT4G19250, Galactose oxidase/kelch repeat superfamily protein: ChIP-seq (seedling)
- MIR168a (AT4G19395), ncRNA: ChIP-seq (seedling)
- AT4G19440, Tetratricopeptide repeat (TPR)-like superfamily protein: ChIP-seq (seedling)
- AT4G19470, Leucine-rich repeat (LRR) family protein: ChIP-seq (seedling)
- INDH (AT4G19540), INDH1(iron-sulfur protein required for NADH dehydrogenase): ChIP-seq (seedling)
- AT4G19550, zinc ion binding / transcription regulator: ChIP-seq (seedling)
- AT4G19610, nucleotide/nucleic acid binding protein: ChIP-seq (seedling)
- ChiC (AT4G19810), Glycosyl hydrolase family protein with chitinase insertion domain-containing protein: ChIP-seq (seedling)
- AT4G19900, alpha 1,4-glycosyltransferase family protein: ChIP-seq (seedling)
- AT4G19985, Acyl-CoA N-acyltransferases (NAT) superfamily protein: ChIP-seq (seedling)
- AT4G20250, uncharacterized protein: ChIP-seq (seedling)
- PCAP1 (AT4G20260), plasma-membrane associated cation-binding protein 1: ChIP-seq (seedling)
- AT4G20690, uncharacterized protein: ChIP-seq (seedling)
- AT4G20700, RNA-binding; reverse transcriptase, putative (DUF1204): ChIP-seq (seedling)
- AT4G20760, NAD(P)-binding Rossmann-fold superfamily protein: ChIP-seq (seedling)
- CML42 (AT4G20780), calmodulin like 42: ChIP-seq (seedling)
- AT4G20880, ethylene-responsive nuclear protein / ethylene-regulated nuclear protein (ERT2): ChIP-seq (seedling)
- AT4G21065, Tetratricopeptide repeat (TPR)-like superfamily protein: ChIP-seq (seedling)
- emb1417 (AT4G21190), Pentatricopeptide repeat (PPR) superfamily protein: ChIP-seq (seedling)
- AT4G21192, Cytochrome c oxidase biogenesis protein Cmc1-like protein: ChIP-seq (seedling)
- ATK1 (AT4G21270), kinesin 1: ChIP-seq (seedling)
- PSBQA (AT4G21280), photosystem II subunit QA: ChIP-seq (seedling)
- AT4G21300, Tetratricopeptide repeat (TPR)-like superfamily protein: ChIP-seq (seedling)
- PUB8 (AT4G21350), plant U-box 8: ChIP-seq (seedling)
- AT4G21445, receptor-interacting protein: ChIP-seq (seedling)
- FMN/FHY (AT4G21470), riboflavin kinase/FMN hydrolase: ChIP-seq (seedling)
- AT4G21520, Transducin/WD40 repeat-like superfamily protein: ChIP-seq (seedling)
- SPHK2 (AT4G21534), Diacylglycerol kinase family protein: ChIP-seq (seedling)
- AT4G21660, proline-rich spliceosome-associated (PSP) family protein: ChIP-seq (seedling)
- NRPB2 (AT4G21710), DNA-directed RNA polymerase family protein: ChIP-seq (seedling)
- QQT2 (AT4G21800), P-loop containing nucleoside triphosphate hydrolases superfamily protein: ChIP-seq (seedling)
- MSRB2 (AT4G21860), methionine sulfoxide reductase B 2: ChIP-seq (seedling)
- AT4G21865, uncharacterized protein: ChIP-seq (seedling)
- WRKY31 (AT4G22070), WRKY DNA-binding protein 31: ChIP-seq (seedling)
- SRF8 (AT4G22130), STRUBBELIG-receptor family 8: ChIP-seq (seedling)
- AT4G22290, Ubiquitin-specific protease family C19-related protein: ChIP-seq (seedling)
- AT4G22310, Uncharacterized protein family (UPF0041): ChIP-seq (seedling)
- AT4G22380, Ribosomal protein L7Ae/L30e/S12e/Gadd45 family protein: ChIP-seq (seedling)
- AT4G22390, F-box associated ubiquitination effector family protein: ChIP-seq (seedling)
- LPPbeta (AT4G22550), Phosphatidic acid phosphatase (PAP2) family protein: ChIP-seq (seedling)
- HIP1 (AT4G22670), HSP70-interacting protein 1: ChIP-seq (seedling)
- AT4G22760, Tetratricopeptide repeat (TPR)-like superfamily protein: ChIP-seq (seedling)
- AT4G22840, Sodium Bile acid symporter family: ChIP-seq (seedling)
- LDOX (AT4G22880), leucoanthocyanidin dioxygenase: ChIP-seq (seedling)
- FZR2 (AT4G22910), FIZZY-related 2: ChIP-seq (seedling)
- NYE1 (AT4G22920), non-yellowing 1: ChIP-seq (seedling)
- PYR4 (AT4G22930), pyrimidin 4: ChIP-seq (seedling)
- AGL19 (AT4G22950), AGAMOUS-like 19: ChIP-seq (seedling)
- ESP (AT4G22970), separase: ChIP-seq (seedling)
- CRK18 (AT4G23260), cysteine-rich RLK (RECEPTOR-like protein kinase) 18: ChIP-seq (seedling)
- CRK24 (AT4G23320), cysteine-rich RLK (RECEPTOR-like protein kinase) 24: ChIP-seq (seedling)
- AT4G23330, uncharacterized protein: ChIP-seq (seedling)
- AT4G23460, Adaptin family protein: ChIP-seq (seedling)
- AT4G23530, ROH1, putative (DUF793): ChIP-seq (seedling)
- AT4G23540, ARM repeat superfamily protein: ChIP-seq (seedling)
- SGT1A (AT4G23570), phosphatase-like protein: ChIP-seq (seedling)
- BTI1 (AT4G23630), VIRB2-interacting protein 1: ChIP-seq (seedling)
- AT4G23820, Pectin lyase-like superfamily protein: ChIP-seq (seedling)
- AT4G23910, uncharacterized protein: ChIP-seq (seedling)
- TRE1 (AT4G24040), trehalase 1: ChIP-seq (seedling)
- AT4G24070, carbon-carbon lyase: ChIP-seq (seedling)
- AT4G24090, homer protein: ChIP-seq (seedling)
- ACBP3 (AT4G24230), acyl-CoA-binding domain 3: ChIP-seq (seedling)
- WRKY7 (AT4G24240), WRKY DNA-binding protein 7: ChIP-seq (seedling)
- AT4G24300, Peptidase C50, separase: ChIP-seq (seedling)
- AT4G24370, uncharacterized protein: ChIP-seq (seedling)
- AT4G24380, dihydrofolate reductase: ChIP-seq (seedling)
- SIC (AT4G24500), hydroxyproline-rich glycoprotein family protein: ChIP-seq (seedling)
- TAR2 (AT4G24670), tryptophan aminotransferase related 2: ChIP-seq (seedling)
- AT4G24840, oligomeric golgi complex subunit-like protein: ChIP-seq (seedling)
- AT4G24860, P-loop containing nucleoside triphosphate hydrolases superfamily protein: ChIP-seq (seedling)
- AT4G24920, secE/sec61-gamma protein transport protein: ChIP-seq (seedling)
- PMSR4 (AT4G25130), peptide met sulfoxide reductase 4: ChIP-seq (seedling)
- OLEO1 (AT4G25140), oleosin 1: ChIP-seq (seedling)
- AT4G25150, HAD superfamily, subfamily IIIB acid phosphatase: ChIP-seq (seedling)
- AT4G25210, DNA-binding storekeeper protein-related transcriptional regulator: ChIP-seq (seedling)
- AT4G25280, P-loop containing nucleoside triphosphate hydrolases superfamily protein: ChIP-seq (seedling)
- AT4G25300, 2-oxoglutarate (2OG) and Fe(II)-dependent oxygenase superfamily protein: ChIP-seq (seedling)
- FKBP53 (AT4G25340), FK506 BINDING PROTEIN 53: ChIP-seq (seedling)
- SHB1 (AT4G25350), EXS (ERD1/XPR1/SYG1) family protein: ChIP-seq (seedling)
- TBL18 (AT4G25360), TRICHOME BIREFRINGENCE-LIKE 18: ChIP-seq (seedling)
- AT4G25386: ChIP-seq (seedling)
- AT4G25435, tRNA-Lys: ChIP-seq (seedling)
- CBF2 (AT4G25470), C-repeat/DRE binding factor 2: ChIP-seq (seedling)
- DREB1A (AT4G25480), dehydration response element B1A: ChIP-seq (seedling)
- AT4G25620, hydroxyproline-rich glycoprotein family protein: ChIP-seq (seedling)
- AT4G25660, PPPDE putative thiol peptidase family protein: ChIP-seq (seedling)
- AT4G25690, stress response NST1-like protein: ChIP-seq (seedling)
- AT4G25692: ChIP-seq (seedling)
- AT4G25710, Galactose oxidase/kelch repeat superfamily protein: ChIP-seq (seedling)
- AT4G25719, ncRNA: ChIP-seq (seedling)
- AT4G25780, CAP (Cysteine-rich secretory proteins, Antigen 5, and Pathogenesis-related 1 protein) superfamily protein: ChIP-seq (seedling)
- XTR6 (AT4G25810), xyloglucan endotransglycosylase 6: ChIP-seq (seedling)
- GPP1 (AT4G25840), glycerol-3-phosphatase 1: ChIP-seq (seedling)
- PEP (AT4G26000), RNA-binding KH domain-containing protein: ChIP-seq (seedling)
- AT4G26210, Mitochondrial ATP synthase subunit G protein: ChIP-seq (seedling)
- AT4G26240, histone-lysine N-methyltransferase: ChIP-seq (seedling)
- PFK3 (AT4G26270), phosphofructokinase 3: ChIP-seq (seedling)
- AT4G26450, uncharacterized protein: ChIP-seq (seedling)
- AT4G26555, FKBP-like peptidyl-prolyl cis-trans isomerase family protein: ChIP-seq (seedling)
- CBL3 (AT4G26570), calcineurin B-like 3: ChIP-seq (seedling)
- AT4G26580, RING/U-box superfamily protein: ChIP-seq (seedling)
- AT4G26582, ncRNA: ChIP-seq (seedling)
- AT4G26660, kinesin-like protein: ChIP-seq (seedling)
- SHV3 (AT4G26690), PLC-like phosphodiesterase family protein: ChIP-seq (seedling)
- FIM1 (AT4G26700), fimbrin 1: ChIP-seq (seedling)
- MAP65-2 (AT4G26760), microtubule-associated protein 65-2: ChIP-seq (seedling)
- AT4G26770, Phosphatidate cytidylyltransferase family protein: ChIP-seq (seedling)
- AT4G26795, ncRNA: ChIP-seq (seedling)
- AT4G26800, Pentatricopeptide repeat (PPR) superfamily protein: ChIP-seq (seedling)
- AT4G26950, senescence regulator (Protein of unknown function, DUF584): ChIP-seq (seedling)
- ACO2 (AT4G26970), aconitase 2: ChIP-seq (seedling)
- ATRBP45C (AT4G27000), RNA-binding (RRM/RBD/RNP motifs) family protein: ChIP-seq (seedling)
- AT4G27050, F-box/RNI-like superfamily protein: ChIP-seq (seedling)
- AT4G27090, Ribosomal protein L14: ChIP-seq (seedling)
- AT4G27120, DDRGK domain protein: ChIP-seq (seedling)
- ATK2 (AT4G27180), kinesin 2: ChIP-seq (seedling)
- AT4G27250, NAD(P)-binding Rossmann-fold superfamily protein: ChIP-seq (seedling)
- ENODL2 (AT4G27520), early nodulin-like protein 2: ChIP-seq (seedling)
- VPS26B (AT4G27690), vacuolar protein sorting 26B: ChIP-seq (seedling)
- CYP709B3 (AT4G27710), cytochrome P450, family 709, subfamily B, polypeptide 3: ChIP-seq (seedling)
- AT4G27740, Yippee family putative zinc-binding protein: ChIP-seq (seedling)
- ACBP2 (AT4G27780), acyl-CoA binding protein 2: ChIP-seq (seedling)
- AT4G27840, SNARE-like superfamily protein: ChIP-seq (seedling)
- MTM1 (AT4G27940), manganese tracking factor for mitochondrial SOD2: ChIP-seq (seedling)
- SLAH2 (AT4G27970), SLAC1 homologue 2: ChIP-seq (seedling)
- AT4G28005, NADH dehydrogenase ubiquinone 1 alpha subcomplex subunit: ChIP-seq (seedling)
- AT4G28010, Tetratricopeptide repeat (TPR)-like superfamily protein: ChIP-seq (seedling)
- TET7 (AT4G28050), tetraspanin7: ChIP-seq (seedling)
- AT4G28060, Cytochrome c oxidase, subunit Vib family protein: ChIP-seq (seedling)
- AT4G28070, AFG1-like ATPase family protein: ChIP-seq (seedling)
- AT4G28140, Integrase-type DNA-binding superfamily protein: ChIP-seq (seedling)
- AT4G28181: ChIP-seq (seedling)
- AT4G28300, formin-like protein (DUF1421): ChIP-seq (seedling)
- ENODL3 (AT4G28365), early nodulin-like protein 3: ChIP-seq (seedling)
- AT4G28460, uncharacterized protein: ChIP-seq (seedling)
- RIC7 (AT4G28556), PAK-box/P21-Rho-binding family protein: ChIP-seq (seedling)
- RIC7 (AT4G28560), PAK-box/P21-Rho-binding family protein: ChIP-seq (seedling)
- ABCB24 (AT4G28620), ABC transporter of the mitochondrion 2: ChIP-seq (seedling)
- AT4G28770, Tetraspanin family protein: ChIP-seq (seedling)
- AT4G28790, basic helix-loop-helix (bHLH) DNA-binding superfamily protein: ChIP-seq (seedling)
- AT4G28800, basic helix-loop-helix (bHLH) DNA-binding superfamily protein: ChIP-seq (seedling)
- AT4G28830, S-adenosyl-L-methionine-dependent methyltransferases superfamily protein: ChIP-seq (seedling)
- ckl4 (AT4G28860), casein kinase I-like 4: ChIP-seq (seedling)
- CAK1AT (AT4G28980), CDK-activating kinase 1AT: ChIP-seq (seedling)
- AIM1 (AT4G29010), Enoyl-CoA hydratase/isomerase family: ChIP-seq (seedling)
- AT4G29030, Putative membrane lipoprotein: ChIP-seq (seedling)
- AT4G29050, Concanavalin A-like lectin protein kinase family protein: ChIP-seq (seedling)
- emb2726 (AT4G29060), elongation factor Ts family protein: ChIP-seq (seedling)
- OZF2 (AT4G29190), Zinc finger C-x8-C-x5-C-x3-H type family protein: ChIP-seq (seedling)
- PRF4 (AT4G29340), profilin 4: ChIP-seq (seedling)
- AT4G29400, oxidoreductase/transition metal ion-binding protein (DUF3531): ChIP-seq (seedling)
- PRMT11 (AT4G29510), arginine methyltransferase 11: ChIP-seq (seedling)
- AT4G29780, nuclease: ChIP-seq (seedling)
- VIP3 (AT4G29830), Transducin/WD40 repeat-like superfamily protein: ChIP-seq (seedling)
- AT4G29850, transmembrane protein (DUF872): ChIP-seq (seedling)
- EMB2757 (AT4G29860), Transducin/WD40 repeat-like superfamily protein: ChIP-seq (seedling)
- AT4G29930, basic helix-loop-helix (bHLH) DNA-binding superfamily protein: ChIP-seq (seedling)
- AT4G30010, ATP-dependent RNA helicase: ChIP-seq (seedling)
- ARF16 (AT4G30080), auxin response factor 16: ChIP-seq (seedling)
- AT4G30150, Urb2/Npa2 family protein: ChIP-seq (seedling)
- XTH19 (AT4G30290), xyloglucan endotransglucosylase/hydrolase 19: ChIP-seq (seedling)
- CNGC17 (AT4G30360), cyclic nucleotide-gated channel 17: ChIP-seq (seedling)
- SARK (AT4G30520), Leucine-rich repeat protein kinase family protein: ChIP-seq (seedling)
- ATS2 (AT4G30580), Phospholipid/glycerol acyltransferase family protein: ChIP-seq (seedling)
- AT4G30620, Putative BCR, YbaB family COG0718: ChIP-seq (seedling)
- AT4G30790, autophagy-like protein: ChIP-seq (seedling)
- AT4G30900, DNAse I-like superfamily protein: ChIP-seq (seedling)
- SIP3 (AT4G30960), SOS3-interacting protein 3: ChIP-seq (seedling)
- AT4G30990, ARM repeat superfamily protein: ChIP-seq (seedling)
- AT4G31010, RNA-binding CRS1 / YhbY (CRM) domain-containing protein: ChIP-seq (seedling)
- AT4G31050, Biotin/lipoate A/B protein ligase family: ChIP-seq (seedling)
- AT4G31150, endonuclease V family protein: ChIP-seq (seedling)
- DCAF1 (AT4G31160), DDB1-CUL4 associated factor 1: ChIP-seq (seedling)
- AT4G31170, Protein kinase superfamily protein: ChIP-seq (seedling)
- AT4G31180, Class II aminoacyl-tRNA and biotin synthetases superfamily protein: ChIP-seq (seedling)
- AT4G31200, SWAP (Suppressor-of-White-APricot)/surp RNA-binding domain-containing protein: ChIP-seq (seedling)
- AT4G31210, DNA topoisomerase, type IA, core: ChIP-seq (seedling)
- AT4G31250, Leucine-rich repeat protein kinase family protein: ChIP-seq (seedling)
- AT4G31260, uncharacterized protein: ChIP-seq (seedling)
- AT4G31280, uncharacterized protein: ChIP-seq (seedling)
- AT4G31310, AIG2-like (avirulence induced gene) family protein: ChIP-seq (seedling)
- AT4G31360, selenium binding protein: ChIP-seq (seedling)
- AT4G31450, RING/U-box superfamily protein: ChIP-seq (seedling)
- AT4G31510, major centromere autoantigen B-like protein: ChIP-seq (seedling)
- AT4G31520, SDA1 family protein: ChIP-seq (seedling)
- AT4G31530, NAD(P)-binding Rossmann-fold superfamily protein: ChIP-seq (seedling)
- EXO70G1 (AT4G31540), exocyst subunit exo70 family protein G1: ChIP-seq (seedling)
- WRKY11 (AT4G31550), WRKY DNA-binding protein 11: ChIP-seq (seedling)
- UTr7 (AT4G31600), UDP-N-acetylglucosamine (UAA) transporter family: ChIP-seq (seedling)
- REM1 (AT4G31610), Transcriptional factor B3 family protein: ChIP-seq (seedling)
- AT4G31695, tRNA-Met: ChIP-seq (seedling)
- ENODL15 (AT4G31840), early nodulin-like protein 15: ChIP-seq (seedling)
- PGR3 (AT4G31850), proton gradient regulation 3: ChIP-seq (seedling)
- AT4G32175, PNAS-3-like protein: ChIP-seq (seedling)
